Pathway figure: Graphic summary of findings
Paper: EGFR Signaling Causes Morphine Tolerance and Mechanical Sensitization in Rats. Stephanie Puig, et al. eNeuro. 2020 Mar-Apr;7(2):ENEURO.0460-18.2020. PMC7218007, F5

Caption: Graphic summary of findings. Pathway 1 shows that morphine administration causes tolerance by activation of the EGFR. We have shown that morphine administration causes tolerance by activating the EGFR. EGFR (or PDGFR) inhibition eliminates or reverses analgesic tolerance, restoring or maintaining the full analgesic effect of morphine. Pathway 2 details the effects of EGF administration on tolerance and mechanical sensitivity. Giving EGF (or PDGF) to animals chronically induces mechanical allodynia and reduces the analgesic effectiveness of a subsequent dose of morphine, in effect causing a pre-tolerant state in the absence of prior opioid exposure. Both of these phenomena can be blocked or reversed by EGFR or PDGFR inhibition. Pathway 3 shows that nerve injury induces release of EGF and PDGF, which subsequently activates the EGFR and PDGFR and induces mechanical allodynia. However, EGFR or PDGFR inhibition does not reverse the allodynia caused by nerve injury. This is likely due to the concomitant activation of a variety of other mediators of allodynia by nerve injury. Nerve injury also induces a pre-tolerant state that can be eliminated or reversed by EGFR or PDGFR inhibition, suggesting that pre-tolerance is selectively mediated by EGFR and/or PDGFR signaling. In sum, we can conclude that EGFR and PDGFR signaling mediate morphine analgesic tolerance and can induce a pre-tolerant state in opioid-naive animals. While EGFR and PDGFR signaling can induce mechanical allodynia, allodynia induced by nerve injury appears to involve a more complex set of mediators. However, EGFR or PDGFR inhibition still selectively reverse the decrease in morphine analgesia induced by nerve injury (pre-tolerance), suggesting that using these inhibitors clinically could permit the sustained treatment of nerve injury pain using far lower doses of opioids for extended periods of time.
